Pathway figure: Intracellular cobalamin metabolism
Paper: MCEE Mutations in an Adult Patient with Parkinson’s Disease, Dementia, Stroke and Elevated Levels of Methylmalonic Acid. Mattias Andréasson, et al. Int J Mol Sci. 2019 Jun;20(11):2631. PMC6600349, F1
Automatic matches of the figure's words to Homo sapiens gene names (unchecked): CBL, MMD

Caption: Intracellular cobalamin metabolism. Methylmalonyl-CoA epimerase (MCE) deficiency is thought to generate a block in the metabolic pathway starting with propionyl-CoA. In dotted lines, a possible route bypassing the MCE step is shown [,]. Abbreviations: Cbl—cobalamin; MeCbl—methylcobalamin; AdoCbl—adenosylcobalamin; MUT—methylmalonyl-CoA mutase; MMA—methylmalonic acid; MCE—methylmalonyl-CoA epimerase; PCC—propionyl-CoA carboxylase.
